Glycogen catabolism
Saccharomyces cerevisiae pathway, WikiPathways WP478
Classified as: glycogen degradation pathway

Glycogen, a branched polymer of glucose, is a storage molecule whose accumulation is under rigorous control in many cells (CITS: 11152943). Glycogen metabolism increases in response to a wide variety of environmental stresses, including heat stress or exposure to sodium chloride, hydrogen peroxide, copper sulfate, high levels of ethanol, or weak organic acids, such as sorbate or benzoate (CITS: 11152943). Glycogen metabolism also increases in response to conditions of nutrient starvation, such as limited nitrogen, carbon, phosphorous, or sulfur, and during diauxic growth on glucose (CITS: 11152943).  Under all of the above conditions, glycogen is degraded by Gph1p and Gdb1p enzymes, which are phosphorylase and debranching enzymes respectively (CITS: 11152943).   GPH1 progressively releases glucose-1-phosphate from linear alpha (1,4)-glucosidic bonds in glycogen (CITS: 2657401)(CITS: 1092346) but is not able to break alpha (1,4)-glucosidic bonds that are close to alpha (1,6)-branch linkages (CITS: 11152943). The branches are resolved by Gdb1p, which eliminates branch points in a two-step process. The first step of the process is the transfer of a maltotriosyl (or maltosyl) unit from the branch to an adjacent alpha-1,4-glucosyl chain by the oligo-1,4 to 1,4-glucanotransferase activity (EC 2.4.1.25) of Gdb1p (CITS: 11094287). The second step is the subsequent hydrolysis of the residual alpha-1,6-linked glucose residue by the alpha-1,6-glucosidase activity (EC 3.2.1.33) of Gdb1p (CITS: 11094287). Once the branch is resolved, Gph1p can continue glycogen degradation (CITS: 11152943).  In sporulating cells, glycogen can also be degraded by Sga1p, which is a glucoamylase enzyme only expressed during late sporulation (CITS: 11152943). SGA1 encodes an amylo (1,4-1,6)-glucosidase (CITS: 11152943) capable of degrading glycogen, starch, maltotriose, and maltose into glucose, with maximum activity against glycogen at pH 5.5 (CITS: 2493265). The role of glycogen degradation during sporulation is not fully understood, since glycogen is rapidly degraded during sporulation in wild-type cells, but approximately 90% of all sga1 homozygous null mutants are able to produce viable spores (CITS: 11152943).  Thus far, none of the phenotypes seen in S. cerevisiae glycogen catabolism mutants correspond to the mammalian glycogen storage diseases associated with mutations in human genes involved in glycogen catabolism (CITS: 11152943).  
Source: SGD pathways

How the pathway is wired:
- glycogens + H₂O is converted to glycogen(n-1) + beta-D-Glucose (catalysed by SGA1)
- glycogens + phosphate leads to maltodextrin + glucose-1-phosphate (closed form) (catalysed by GPH1)
- maltodextrin is converted to Maltotetraose (catalysed by GDB1)
- Maltotetraose + beta-D-Glucose leads to maltotriose + maltose (catalysed by GDB1)
- glucose-1-phosphate (closed form) is converted to glucose-6-phosphate (closed form) (catalysed by (PGM2, PGM1))
- 1,4-alpha-D-Glucan leads to maltodextrin

Members (5): PGM2, GDB1, PGM1, SGA1, GPH1

Compounds: Maltotetraose (Wikidata Q27096312), beta-D-Glucose (CHEBI:15903), 1,4-alpha-D-Glucan (CHEBI:15444), glycogens (CHEBI:24384), maltose (CAS 69-79-4), maltodextrin (CAS 9050-36-6), glucose-6-phosphate (closed form) (CHEBI:75150), phosphate (CAS 14265-44-2), H₂O (CHEBI:15377), glycogen(n-1) (CHEBI:28087), glucose-1-phosphate (closed form) (CHEBI:16077), maltotriose (CAS 1109-28-0)

References:
- François J et al. (2001) Reserve carbohydrates metabolism in the yeast Saccharomyces cerevisiae. FEMS Microbiol Rev. PMID 11152943